Curated chemical-gene interactions, Comparative Toxicogenomics Database
Organism: organism not stated

Interactions in context:
- the compound inhibits the reaction [Estradiol binds to ESR1 protein] (PMID 31289329)

Compound: fluorene-9-bisphenol (MeSH C000655605)
